Kinetic measurements of one enzymatic reaction
Homo sapiens: unspecific monooxygenase (EC 1.14.14.1).
  - forward direction; recombinant; pH 7.4, 37 °C; Km((+)-Bunitrolol) 9e-08 M, Vmax/Km((+)-Bunitrolol) 3.283e+07 M^-1 s^-1, concentration((+)-Bunitrolol) 1e-07 to 5e-05 M, Vmax 0.002967 mol s^-1 mol^-1

Reaction: O2 + Reduced flavoprotein + (+)-Bunitrolol <-> H2O + Oxidized flavoprotein + (+)-4-Hydroxybunitrolol (SABIO-RK)